Reaction: Premithramycin A2' [side 1] + H(+) [side 2] + ADP [side 2] + phosphate [side 2] = Premithramycin A2' [side 2] + ATP [side 2] + H2O [side 2]
Mass and charge balanced. Transport between compartments.
Compounds:
- Premithramycin A2' (MNXM1372563; seedM:cpd09138), C33H37O15, charge -1, SMILES CO[C@@H]1C(=O)C(C(C)=O)=C([O-])[C@@]2(O[C@H]3C[C@@H](O[C@H]4C[C@@H](O)[C@@H](O)[C@@H](C)O4)[C@H](O)[C@@H](C)O3)C(=O)C3=C(C=C4C=C(O)C=C(O)C4=C3O)C[C@@H]12
- H(+) (MNXM1; mnx:PROTON), H, charge 1, SMILES [H+]
- ADP (MNXM40333; chebi:456216), C10H12N5O10P2, charge -3, SMILES NC1=NC=NC2=C1N=CN2[C@@H]1O[C@H](COP(=O)([O-])OP(=O)([O-])[O-])[C@@H](O)[C@H]1O
- phosphate (MNXM9; chebi:43474), HO4P, charge -2, SMILES [H]OP(=O)([O-])[O-]
- ATP (MNXM3; chebi:30616), C10H12N5O13P3, charge -4, SMILES NC1=NC=NC2=C1N=CN2[C@@H]1O[C@H](COP(=O)([O-])OP(=O)([O-])OP(=O)([O-])[O-])[C@@H](O)[C@H]1O
- H2O (WATER; mnx:WATER), H2O, charge 0, SMILES [H]O[H]

The same reaction in each source database:
- ModelSEED: H2O [inside] + ATP [inside] + Premithramycin A2' [inside] = ADP [inside] + Phosphate [inside] + H+ [inside] + Premithramycin A2' [outside]

Names: xenobiotic-transporting ATPase; 3.6.3.44-RXN.ce.metaexp.CPD-14347_CPD-14347; ATP phosphohydrolase (steroid-exporting); ATP phosphohydrolase (xenobiotic-exporting); MDR protein; P-glycoprotein; PDR protein; multidrug-resistance protein; pleiotropic-drug-resistance protein; steroid-transporting ATPase
EC numbers: 3.6.3.44 (Transferred entry: 7.6.2.2)
Source identifiers: ModelSEED rxn18836
MetaNetX MNXR175138
